Hydrogen sulfide biosynthesis in Acinetobacter baumannii (strain SDF)

Class: Sulfur metabolism

Sub-pathway: sulfite from sulfate
Step 1 of 3: Sulfate adenylyltransferase subunit 2, gene cysD (ABSDF2394), UniProt B0VSD7, EC 2.7.7.4
  sulfate + ATP + H(+) = adenosine 5'-phosphosulfate + diphosphate [RHEA:18133]
  Evidence for the pathway: by sequence model
